Organism: Homo sapiens
Source: CellTypist, cell subtype

Members (9):
- CTAG2, DEFA3, LCN2, MMP8, ORM1, PAGE5, SYCP1, SYN3, XCR1

Category: Neutrophils